Organism: Streptococcus pyogenes serotype M3 (strain SSI-1)

Sub-pathway: 5-phospho-alpha-D-ribose 1-diphosphate from D-ribose 5-phosphate (route I)
Step 1 of 1: Ribose-phosphate pyrophosphokinase 1, gene prs1 (SPs0016), UniProt P0DB99, EC 2.7.6.1
  D-ribose 5-phosphate + ATP = 5-phospho-alpha-D-ribose 1-diphosphate + AMP + H(+) [RHEA:15609]
  Cofactors: Mg(2+)
  Location: Cytoplasm
  Evidence for the pathway: by sequence model
Step 1 of 1: Putative ribose-phosphate pyrophosphokinase 2, gene prs2 (SPs0983), UniProt P0DC01, EC 2.7.6.1
  D-ribose 5-phosphate + ATP = 5-phospho-alpha-D-ribose 1-diphosphate + AMP + H(+) [RHEA:15609]
  Cofactors: Mg(2+)
  Location: Cytoplasm
  Function: Involved in the biosynthesis of the central metabolite phospho-alpha-D-ribosyl-1-pyrophosphate (PRPP) via the transfer of pyrophosphoryl group from ATP to 1-hydroxyl of ribose-5-phosphate (Rib-5-P).
  Evidence for the pathway: by sequence model

Pathway: 5-phospho-alpha-D-ribose 1-diphosphate biosynthesis (metabolic intermediate biosynthesis) in Streptococcus pyogenes serotype M3 (strain SSI-1).
